Relations of Homo sapiens TSPYL5 in Comparative Toxicogenomics Database, through Pathway Commons
Gene-to-gene relations here were derived automatically, often by joining two papers through a shared chemical. They need not mean that one gene acts on the other.

TSPYL5 has its state changed by CYP1A2 [PMID 12814970, 27156127]; CYP1B1 [PMID 15479032, 27156127]; SLC22A6 [PMID 21244849, 27156127].
TSPYL5 is affected by Arsenic [PMID 32525701]; CGP 52608 [PMID 28238834]; afimoxifene [PMID 21233418]; aflatoxin B1 [PMID 22100608]; all-trans-retinoic acid [PMID 21934132]; aristolochic acid A [PMID 33212167]; atrazine [PMID 22378314]; avobenzone [PMID 31016361]; benzo[a]pyrene [PMID 27901495]; butanal [PMID 26079696]; doxorubicin [PMID 29803840]; estrogen [PMID 21233418]; genistein [PMID 27156127]; methylmercury chloride [PMID 28001369]; ribonucleotide; sunitinib [PMID 31533062]; trichostatin A [PMID 24935251]; valproic acid [PMID 23179753, 24935251, 25979313, 28001369, 29154799].
TSPYL5 is in a complex with ESR1; RORA.